# T-box(Cys) regulon

Organism: Clostridium kluyveri DSM 555
Source: RegPrecise 3
Regulator type: RNA regulatory element
Size: 5 genes in 2 operons
Method: comparative genomics reconstruction; positions are relative to the first gene's start codon

Regulated operons:
- ubiG-mccB-mccA. Element: TAATTGCGATGATGA... at -370 (score 84). Genes: ubiG (CKL_1001): SAM-dependent methlytransferase UbiG; mccB (CKL_1002): Cystathionine gamma-lyase (EC 4.4.1.1); mccA (CKL_1003): Cystathionine beta-synthase (EC 4.2.1.22).
- cysK-cysE. Element: CAGAAATACTTTGAA... at -330 (score 115.1). Genes: cysK (CKL_3413): Cysteine synthase (EC 2.5.1.47); cysE (CKL_3412): Serine acetyltransferase (EC 2.3.1.30).

Biological process: Amino acid metabolism
Effector: Cys-tRNA
Regulator family: RF00230
Regulog: T-box(Cys) - Clostridiaceae
